Quantitative analysis of the yeast pheromone pathway
Quantitative analysis of the yeast pheromone pathway. James P. Shellhammer, et al. Yeast. 2019 Aug;36(8):495-518. PMC6684483, Figure 1

(a) Diagram of an a and an α cell mating to form an a/α diploid. (b) Representation of population-based and single cell assays that quantify each level of the pheromone response.

Text mining of the figure suggests these Homo sapiens genes: MAPK3, MAPK10, MAPK14, MAPK1, MAPK12, MAPK9, MAPK8, MAPK11, MAPK13
